Polyketide sugar unit biosynthesis (KEGG pathway; reactions matched in BKMS-react)

1. dTDP-alpha-D-fucopyranose + NADP+ = dTDP-4-dehydro-6-deoxy-alpha-D-glucose + NADPH + H+
   enzyme: dTDP-4-dehydro-6-deoxyglucose reductase (EC 1.1.1.266); dTDP-4-dehydro-6-deoxyglucose reductase [NAD(P)H] (EC 1.1.1.B28)
   note: natural substrates
   ids: KEGG R05687; MetaCyc 1.1.1.266-RXN,RXN-14532; BRENDA BR26046
2. dTDP-beta-L-rhamnose + NADP+ = dTDP-4-dehydro-beta-L-rhamnose + NADPH + H+
   enzyme: dTDP-4-dehydrorhamnose reductase (EC 1.1.1.133) [Escherichia coli K-12 rfbD; Arabidopsis thaliana NRS/ER]
   note: natural substrates
   ids: KEGG R02777; MetaCyc DTDPDEHYRHAMREDUCT-RXN; SABIO-RK 2654; BRENDA BR29200,BS187147
3. dTDP-6-deoxy-beta-L-talose + NADP+ = dTDP-4-dehydro-beta-L-rhamnose + NADPH + H+
   enzyme: dTDP-6-deoxy-L-talose 4-dehydrogenase (NADP+) (EC 1.1.1.134); dTDP-6-deoxy-L-talose 4-dehydrogenase [NAD(P)+] (EC 1.1.1.344)
   note: NAD+ (see R10190); natural substrates
   ids: KEGG R02776; MetaCyc 1.1.1.134-RXN,RXN-14184; BRENDA BR36696
4. dTDP-4-amino-4,6-dideoxy-alpha-D-glucose + 2-oxoglutarate = dTDP-4-dehydro-6-deoxy-alpha-D-glucose + L-glutamate
   enzyme: dTDP-4-amino-4,6-dideoxy-D-glucose transaminase (EC 2.6.1.33); dTDP-4-amino-4,6-dideoxy-alpha-D-glucopyranose transaminase (EC 2.6.1.B6)
   note: natural substrates
   ids: KEGG R02773; MetaCyc 2.6.1.33-RXN; SABIO-RK 2650; BRENDA BR47685
5. dTTP + alpha-D-glucose 1-phosphate = diphosphate + dTDP-alpha-D-glucose
   enzyme: glucose-1-phosphate thymidylyltransferase (EC 2.7.7.24) [Escherichia coli K-12 rfbA, rffH; Bacillus subtilis subsp. subtilis str. 168 rmlA]; UTP-monosaccharide-1-phosphate uridylyltransferase (EC 2.7.7.64) [Arabidopsis thaliana USP]; UTP-glucose-1-phosphate uridylyltransferase (EC 2.7.7.9) [Homo sapiens UGP2; Mus musculus Ugp2; Saccharomyces cerevisiae S288C UGP1, YHL012W; Escherichia coli K-12 galF, galU; Arabidopsis thaliana GLCNAC1PUT2, UGP1, UGP2, UGP3; Bacillus subtilis subsp. subtilis str. 168 gtaB, yngB, ytdA]
   note: natural substrates
   ids: KEGG R02328; MetaCyc DTDPGLUCOSEPP-RXN; SABIO-RK 2281,8935; BRENDA BR47871,BS426212
6. 2 S-adenosyl-L-methionine + dTDP-3-amino-3,4,6-trideoxy-alpha-D-glucopyranose = 2 S-adenosyl-L-homocysteine + dTDP-3-dimethylamino-3,4,6-trideoxy-alpha-D-glucopyranose
   enzyme: dTDP-3-amino-3,4,6-trideoxy-alpha-D-glucopyranose N,N-dimethyltransferase (EC 2.1.1.234); dTDP-3-amino-3,6-dideoxy-alpha-D-glucopyranose N,N-dimethyltransferase (EC 2.1.1.235)
   note: natural substrates
   ids: KEGG R06427; MetaCyc RXN-12767; BRENDA BR49870
7. 2 S-adenosyl-L-methionine + dTDP-3-amino-3,6-dideoxy-alpha-D-glucopyranose = 2 S-adenosyl-L-homocysteine + dTDP-3-dimethylamino-3,6-dideoxy-alpha-D-glucopyranose
   enzyme: dTDP-3-amino-3,6-dideoxy-alpha-D-glucopyranose N,N-dimethyltransferase (EC 2.1.1.235)
   note: N,N-dimethyltransferase,TylM1; natural substrates
   ids: KEGG R06439; MetaCyc RXN-12772; BRENDA BR49871
8. dTDP-4-amino-4,6-dideoxy-alpha-D-glucopyranose + S-adenosyl-L-methionine + reduced acceptor = dTDP-3-dehydro-4,6-dideoxy-alpha-D-glucopyranose + NH3 + L-methionine + 5'-deoxyadenosine + acceptor
   enzyme: dTDP-4-amino-4,6-dideoxy-D-glucose ammonia-lyase (EC 4.3.1.30)
   note: radical SAM; The enzyme is involved in biosynthesis of TDP-D-desosamine. It contains an [4Fe-4S] cluster |CITS: [19746907]|. This enzyme is a member of the 'AdoMet radical' (radical SAM) family. The reaction starts by using an electron from the reduced form of the enzyme's [4Fe-4S] cluster to split S-adenosyl-L-methionine into methionine and the radical 5-deoxyadenosin-5'-yl.; natural substrates, generic
   ids: KEGG R08583; MetaCyc RXN-12769; BRENDA BR49954
9. 2 S-adenosyl-L-methionine + dTDP-4-amino-2,3,4,6-tetradeoxy-alpha-D-erythro-hexopyranose = 2 S-adenosyl-L-homocysteine + dTDP-alpha-D-forosamine
   enzyme: dTDP-4-amino-2,3,4,6-tetradeoxy-D-glucose N,N-dimethyltransferase (EC 2.1.1.324)
   note: two-step reaction (see R11452+R11453); natural substrates
   ids: KEGG R08932; MetaCyc RXN-17384; BRENDA BR51593
10. dTDP-3-amino-3,6-dideoxy-alpha-D-glucopyranose + 2-oxoglutarate = dTDP-3-dehydro-6-deoxy-alpha-D-glucopyranose + L-glutamate
   enzyme: dTDP-3-amino-3,6-dideoxy-alpha-D-glucopyranose transaminase (EC 2.6.1.89)
   note: natural substrates
   ids: KEGG R06423; MetaCyc RXN-12810; BRENDA BR49899
11. dTDP-3-amino-3,4,6-trideoxy-alpha-D-glucose + 2-oxoglutarate = dTDP-3-dehydro-4,6-deoxy-alpha-D-glucose + L-glutamate
   enzyme: dTDP-3-amino-3,4,6-trideoxy-alpha-D-glucose transaminase (EC 2.6.1.106)
   note: natural substrates
   ids: KEGG R06426; MetaCyc RXN-12768; BRENDA BR49904
12. dTDP-4-dehydro-6-deoxy-alpha-D-glucopyranose = dTDP-3-dehydro-6-deoxy-alpha-D-glucopyranose
   enzyme: TDP-4-oxo-6-deoxy-alpha-D-glucose-3,4-oxoisomerase (dTDP-3-dehydro-6-deoxy-alpha-D-glucopyranose-forming) (EC 5.3.2.4)
   note: natural substrates
   ids: KEGG R06424; MetaCyc RXN-12840; BRENDA BR49957
13. dTDP-4-dehydro-6-deoxy-alpha-D-glucopyranose = dTDP-3,4-didehydro-2,6-dideoxy-alpha-D-glucose + H2O
   enzyme: dTDP-4-dehydro-6-deoxy-alpha-D-glucopyranose 2,3-dehydratase (EC 4.2.1.159)
   note: natural substrates
   ids: KEGG R05518; MetaCyc RXN-16567; BRENDA BR51535
14. dTDP-6-deoxy-alpha-D-allose + NAD+ = dTDP-4-dehydro-6-deoxy-alpha-D-gulose + NADH + H+
   enzyme: dTDP-4-dehydro-6-deoxy-alpha-D-gulose 4-ketoreductase (EC 1.1.1.364)
   note: natural substrates
   ids: KEGG R06438; MetaCyc RXN-15048_WOP; BRENDA BR50819_WOP
15. dTDP-4-dehydro-2,6-dideoxy-alpha-D-glucose + NADP+ = dTDP-3,4-didehydro-2,6-dideoxy-alpha-D-glucose + NADPH + H+
   enzyme: dTDP-3,4-didehydro-2,6-dideoxy-alpha-D-glucose 3-reductase (EC 1.1.1.384)
   note: natural substrates
   ids: KEGG R05526; MetaCyc RXN-16262; BRENDA BR51206
16. dTDP-4-dehydro-2,6-dideoxy-alpha-D-glucose + 2 reduced ferredoxin [iron-sulfur] cluster + 2 H+ = dTDP-4-dehydro-2,3,6-trideoxy-alpha-D-hexopyranose + H2O + 2 oxidized ferredoxin [iron-sulfur] cluster
   enzyme: dTDP-4-dehydro-2,6-dideoxy-D-glucose 3-dehydratase (EC 4.2.1.164)
   note: natural substrates, generic, protein
   ids: KEGG R08930; MetaCyc RXN-12406; BRENDA BR51718
17. dTDP-4-amino-2,3,4,6-tetradeoxy-alpha-D-erythro-hexopyranose + 2-oxoglutarate = dTDP-4-dehydro-2,3,6-trideoxy-alpha-D-hexopyranose + L-glutamate
   enzyme: dTDP-4-dehydro-2,3,6-trideoxy-D-glucose 4-aminotransferase (EC 2.6.1.110)
   note: natural substrates
   ids: KEGG R08931; MetaCyc RXN-12407; BRENDA BR51597
18. dTDP-4-dehydro-6-deoxy-D-glucose + NADPH + H+ = dTDP-L-rhamnose + NADP+
   enzyme:  (EC 1.1.1); dTDP-4-dehydrorhamnose reductase (EC 1.1.1.133) [Escherichia coli K-12 rfbD; Arabidopsis thaliana NRS/ER]
   note: two-step reaction (see R06514+R02777); natural substrates
   ids: KEGG R08935; BRENDA BS187148
19. dTDP-4-oxo-2,6-dideoxy-D-glucose <=> dTDP-4-oxo-2,6-dideoxy-L-mannose
   enzyme:  (EC 5.1.3)
   note: natural substrates
   ids: KEGG R08597; MetaCyc RXN-12928
20. dTDP-3-methyl-4-oxo-2,6-dideoxy-L-allose + NADPH + H+ <=> dTDP-L-mycarose + NADP+
   enzyme:  (EC 1.1.1)
   note: 4-oxoreductase,EryB4 TylC4; natural substrates
   ids: KEGG R06436; MetaCyc RXN-12935
21. dTDP-3,4-dioxo-2,6-dideoxy-D-glucose + L-Glutamate <=> dTDP-3-amino-2,3,6-trideoxy-4-keto-D-glucose + 2-Oxoglutarate
   enzyme:  (EC 2.6.1)
   note: This transformation, believed to be catalyzed by the products of the evaB and evaC genes, has not been characterized yet |CITS: [20866105]|.; natural substrates
   ids: KEGG R06631; MetaCyc RXN-15233
22. dTDP-3,4-dioxo-2,6-dideoxy-D-glucose <=> Maltol + dTDP
   enzyme: no enzyme assigned
   note: natural substrates
   ids: KEGG R06443; MetaCyc RXN-15234
23. dTDP-3,4-dioxo-2,6-dideoxy-D-glucose <=> dTDP-3-oxo-2,6-dideoxy-D-glucose
   enzyme: no enzyme assigned
   note: Ang-orf14   incomplete reaction; natural substrates
   ids: KEGG R08927
24. dTDP-4-oxo-2,6-dideoxy-D-allose <=> dTDP-4-oxo-2,6-dideoxy-L-mannose
   enzyme:  (EC 5.1.3)
   note: natural substrates
   ids: KEGG R06433
25. dTDP-4-dehydro-6-deoxy-alpha-D-glucose = dTDP-4-dehydro-beta-L-rhamnose
   enzyme: dTDP-4-dehydrorhamnose 3,5-epimerase (EC 5.1.3.13) [Escherichia coli K-12 rfbC; Arabidopsis thaliana NRS/ER]
   note: natural substrates
   ids: KEGG R06514; MetaCyc DTDPDEHYDRHAMEPIM-RXN; SABIO-RK 2651; BRENDA BR188,BS368619
26. dTDP-4-dehydro-6-deoxy-alpha-D-glucose = dTDP-4-dehydro-6-deoxy-alpha-D-gulose
   enzyme: dTDP-4-dehydro-6-deoxy-D-glucose 3-epimerase (EC 5.1.3.27)
   note: natural substrates
   ids: KEGG R06437; MetaCyc RXN-14707; BRENDA BR50724
27. dTDP-alpha-D-glucose = dTDP-4-dehydro-6-deoxy-alpha-D-glucose + H2O
   enzyme: dTDP-glucose 4,6-dehydratase (EC 4.2.1.46) [Escherichia coli K-12 rfbB, rffG; Bacillus subtilis subsp. subtilis str. 168 rfbB]; UDP-glucose 4,6-dehydratase (EC 4.2.1.76) [Homo sapiens TGDS; Mus musculus Tgds; Arabidopsis thaliana RHM1, RHM2, RHM3]
   note: natural substrates
   ids: KEGG R06513; MetaCyc DTDPGLUCDEHYDRAT-RXN; SABIO-RK 2648,8948; BRENDA BR425
28. dTDP-4-oxo-2,6-dideoxy-L-mannose + NADPH + H+ <=> dTDP-L-olivose + NADP+
   enzyme: no enzyme assigned;  (EC 1.1.1)
   note: 4-oxoreductase,AveB4 OleU; natural substrates
   ids: KEGG R06434; MetaCyc RXN-12929
29. dTDP-3-oxo-2,6-dideoxy-D-glucose <=> dTDP-2,6-dideoxy-D-kanosamine
   enzyme: no enzyme assigned
   note: dTDP-deoxyhexose 3-aminotransferase   incomplete reaction (unidentified amino-donor); natural substrates
   ids: KEGG R08928
30. dTDP-2,6-dideoxy-D-kanosamine <=> dTDP-D-angolosamine
   enzyme: no enzyme assigned
   note: N-methyltransferase   incomplete reaction (unidentified methyl-donors, possibly SAM[CPD:C00019])   possibly two-step reaction; natural substrates
   ids: KEGG R08929
Gene names in square brackets are Swiss-Prot proteins with that EC number.